Organism: Homo sapiens

Complexes listed under this subunit:
- Tenascin-W complex: [this subunit] [ComplexPortal; PMID 25793574, 19884327, 4276457, 20541035, 12812753, 15096637, 14755292, 17909022, 8161529, 12845616]

Subunit: TNN